Organism: not recorded

Reactions catalysed
Adenosine triphosphate + 5'-Phosphoribosyl-N-formylglycinamide + L-Glutamine + Water => Adenosine diphosphate + Phosphoric acid + Phosphoribosylformylglycineamidine + L-Glutamic acid

Enzyme or complex: Phosphoribosylformylglycinamidine synthase (PFAS, UniProt F1N4K1)